MNXR169258: reaction in the MetaNetX namespace

Reaction: reduced [NADPH--hemoprotein reductase] (MNXM1090405) + lipoxin B4 (MNXM727336) + O2 (MNXM735438) = oxidized [NADPH--hemoprotein reductase] (MNXM1090406) + 20-hydroxy-lipoxin B4 (MNXM163163) + H2O (WATER)
Not balanced or not checked.
Compounds:
- reduced [NADPH--hemoprotein reductase] (MNXM1090405; rheaG:11964)
- lipoxin B4 (MNXM727336; chebi:67031), C20H31O5, charge -1, SMILES CCCCC[C@H](O)[C@H](O)/C=C/C=C/C=C\C=C\[C@@H](O)CCCC(=O)[O-]
- O2 (MNXM735438; chebi:15379), O2, charge 0, SMILES O=O
- oxidized [NADPH--hemoprotein reductase] (MNXM1090406; rheaG:11965)
- 20-hydroxy-lipoxin B4 (MNXM163163; chebi:90711), C20H31O6, charge -1, SMILES O=C([O-])CCC[C@H](O)/C=C/C=C\C=C\C=C\[C@@H](O)[C@@H](O)CCCCCO
- H2O (WATER; mnx:WATER), H2O, charge 0, SMILES [H]O[H]

The same reaction in each source database:
- Rhea 48652: lipoxin B4 + reduced [NADPH--hemoprotein reductase] + O2 = 20-hydroxy-lipoxin B4 + oxidized [NADPH--hemoprotein reductase] + H2O + H(+)
